Reaction: UDP (MNXM1102128) + alpha-D-Gal-(1->3)-(alpha-L-Fuc-(1->2))-beta-D-Gal-(1->3)-alpha-D-GalNAc-(1->3)-alpha-D-GalNAc-diphospho-ditrans,octacis-undecaprenol (MNXM1368180) + H(+) (MNXM1) = UDP-alpha-D-galactose (MNXM1104754) + alpha-L-Fuc-(1->2)-beta-D-Gal-(1->3)-alpha-D-GalNAc-(1->3)-alpha-D-GalNAc-diphospho-ditrans,octacis-undecaprenol (MNXM1368166)
Mass and charge balanced.

The same reaction in each source database:
- KEGG: UDP-alpha-D-galactose + alpha-L-Fuc-(1->2)-beta-D-Gal-(1->3)-alpha-D-GalNAc-(1->3)-alpha-D-GalNAc-diphospho-ditrans,octacis-undecaprenol <=> UDP + alpha-D-Gal-(1->3)-(alpha-L-Fuc-(1->2))-beta-D-Gal-(1->3)-alpha-D-GalNAc-(1->3)-alpha-D-GalNAc-diphospho-ditrans,octacis-undecaprenol

Names: UDP-alpha-D-galactose:alpha-L-Fuc-(1->2)-beta-D-Gal-(1->3)-alpha-D-GalNAc-(1->3)-alpha-D-GalNAc-diphospho-ditrans,octacis-undecaprenol alpha-1,3-galactosyltransferase; UDP-Gal:alpha-L-Fuc-1,2-beta-Gal-1,3-alpha-GalNAc-1,3-alpha-GalNAc-diphosphoundecaprenol alpha-1,3-galactosyltransferase
EC numbers: 2.4.1.309 (UDP-Gal:alpha-L-Fuc-1,2-beta-Gal-1,3-alpha-GalNAc-1,3-alpha-GalNAc-diphosphoundecaprenol alpha-1,3-galactosyltransferase)
Source identifiers: KEGG R10440
MetaNetX MNXR196366
